A mathematical model

Component membrane
  values: V = -52.0761 millivolt, Cm = 60 picoF
  d(V)/dtime = (-(i_s + i_K + i_K_ACh + i_j)) / Cm
Component calcium_channel
  values: g_s = 382.912 picoS, V_s = 214.143 millivolt, V_1 = -35.9358 millivolt, V_2 = 7.8589 millivolt
  i_s = 1 / 2 * g_s * (1 + tanh((V - V_1) / V_2)) * (V - V_s)
Component potassium_channel
  values: g_K = 536.109 picoS, V_K = -259.078 millivolt
  i_K = g_K * w * (V - V_K)
Component potassium_channel_w_gate
  values: w = 0.0008971, lambda_w = 20.7796 per second, V_3 = -27.9375 millivolt, V_4 = 6.321 millivolt
  d(w)/dtime = lambda_w * cosh((V - V_3) / (2 * V_4)) * (1 / 2 * (1 + tanh((V - V_3) / V_4)) - w)
Component acetyl_choline_activated_potassium_channel
  i_K_ACh = 1 * 0.27 * u * (V + 90)
Component acetyl_choline_activated_potassium_channel_u_gate
  values: u = 0.234456, ACh = 1e-06 molar
  alpha = 0.012332 / (1 + 4.2e-06 / ACh)
  beta = 0.01 * exp(0.0133 * (V + 40))
  d(u)/dtime = alpha * (1 - u) - beta * u
Component coupling_current
  values: g_j = 0 picoS, V_B = -50 millivolt
  i_j = g_j * (V - V_B)

This is Mathematical modeling and qualitative analysis of insulin therapies (CellML model, repository ModelEngineering/ExplorerSB).

Publication: PMID 9039399

This CellML version of the model has been checked in COR and OpenCell and is known to be valid CellML. The units are consistent and the model runs to recreate the published results.
ABSTRACT: A model of the rabbit sinoatrial action potential is introduced, based on a model by Morris and Lecar. One cell is described by two nonlinear first-order ordinary differential equations, with ten constant parameters. The model is much simpler than most other models in use, but can reproduce perfectly experimentally recorded action potentials. The dynamics of two coupled cells, with and without the presence of periodic acetylcholine pulses, shows examples of bifurcations and strange attractors, mathematical phenomena characterizing chaotic motion. It remains to be clarified whether such dynamics is actually observed, for example in the small irregular variations of the normal heart rate.
The original paper reference is cited below:
Chaos in weakly-coupled pacemaker cells, Lars Petter Endresen, 1997, Journal of Theoretical Biology, 184, 41-50. PubMed ID: 9039399